Organism: Homo sapiens
Location: Membrane; Multi-pass membrane protein (Probable)
General function: Involved in secondary active sulfate transmembrane transporter activity
Specific function: Sodium-independent transporter of chloride and iodide
Domains: STAS (PF01740), Sulfate_transp (PF00916)

Associated metabolites:
Chloride ion; Sodium

Gene Ontology:
Component: integral to membrane; intrinsic to membrane; membrane part; membrane; cell part
Function: anion transmembrane transporter activity; inorganic anion transmembrane transporter activity; ion transmembrane transporter activity; sulfate transmembrane transporter activity; secondary active sulfate transmembrane transporter activity; substrate-specific transmembrane transporter activity; transmembrane transporter activity; transporter activity
Process: establishment of localization; transmembrane transport; transport; sulfate transport; inorganic anion transport; anion transport; ion transport

References:
PMID 12853948, PMID 16684826, PMID 9398842, PMID 10192399, PMID 9618166, PMID 9618167, PMID 9500541, PMID 10190331, PMID 10602116, PMID 10718825, PMID 10878664, PMID 10700480, PMID 11375792, PMID 11317356, PMID 11748854, PMID 12112665, PMID 11932316, PMID 11919333, PMID 12974744, PMID 14508505, PMID 12788906, PMID 12676893, PMID 14679580, PMID 15355436, PMID 15531480, PMID 15689455, PMID 19204907

Protein: Pendrin (gene SLC26A4, UniProt O43511, HMDBP03024, locus 7q31); also called Sodium-independent chloride/iodide transporter, Solute carrier family 26 member 4